Curated chemical-gene interactions, Comparative Toxicogenomics Database
Organism: Aedes aegypti

Interactions in context:
- PARA protein affects the susceptibility to the compound (PMID 29064635)

Compound: fluvalinate (MeSH C034227)
